Pathway: glycerol degradation via glycerol kinase pathway
Organism: Mycoplasma capricolum subsp. capricolum (strain California kid / ATCC 27343 / NCTC 10154)

Class: Polyol metabolism

Sub-pathway: sn-glycerol 3-phosphate from glycerol
Step 1 of 1: Glycerol kinase, gene glpK (MCAP_0218), UniProt Q2SSQ8, EC 2.7.1.30
  glycerol + ATP = sn-glycerol 3-phosphate + ADP + H(+) [RHEA:21644]
  Regulation: Inhibited by fructose 1,6-bisphosphate (FBP).
  Function: Key enzyme in the regulation of glycerol uptake and metabolism. Catalyzes the phosphorylation of glycerol to yield sn-glycerol 3-phosphate.
  Evidence for the pathway: by sequence model
